Ortholog: uncharacterized protein
KEGG ortholog K09713
